MNXR103783: Retinal Dehydrogenase

Reaction: NADH (MNXM10) + all-trans-retinoate (MNXM1364381) + 2 H(+) (MNXM1) = 13-cis-retinal (MNXM1364168) + NAD(+) (MNXM8) + H2O (WATER)
Mass and charge balanced.
Compounds:
- NADH (MNXM10; chebi:57945), C21H27N7O14P2, charge -2, SMILES NC(=O)C1=CN([C@@H]2O[C@H](COP(=O)([O-])OP(=O)([O-])OC[C@H]3O[C@@H](N4C=NC5=C4N=CN=C5N)[C@H](O)[C@@H]3O)[C@@H](O)[C@H]2O)C=CC1
- all-trans-retinoate (MNXM1364381; chebi:35291), C20H27O2, charge -1, SMILES CC1=C(/C=C/C(C)=C/C=C/C(C)=C/C(=O)[O-])C(C)(C)CCC1
- H(+) (MNXM1; mnx:PROTON), H, charge 1, SMILES [H+]
- 13-cis-retinal (MNXM1364168; chebi:45487), C20H28O, charge 0, SMILES CC1=C(/C=C/C(C)=C/C=C/C(C)=C\C=O)C(C)(C)CCC1
- NAD(+) (MNXM8; chebi:57540), C21H26N7O14P2, charge -1, SMILES NC(=O)C1=CC=C[N+]([C@@H]2O[C@H](COP(=O)([O-])OP(=O)([O-])OC[C@H]3O[C@@H](N4C=NC5=C4N=CN=C5N)[C@H](O)[C@@H]3O)[C@@H](O)[C@H]2O)=C1
- H2O (WATER; mnx:WATER), H2O, charge 0, SMILES [H]O[H]

The same reaction in each source database:
- BiGG RE3050R (Retinal Dehydrogenase): 2 H+ + Nicotinamide adenine dinucleotide - reduced + Retinoate = H2O H2O + Nicotinamide adenine dinucleotide + Cis-13-retinal
- VMH RE3050R: Water + Nicotinamide adenine dinucleotide + 13-cis-retinal => 2 h + Nicotinamide adenine dinucleotide - reduced + all-trans-retinoate
